Protein: Cacna1d (calcium voltage-gated channel subunit alpha1 D)
Species: Rattus norvegicus
Database: PhosphoSitePlus regulatory sites
Protein type: Channel, calcium; Membrane protein, integral; Membrane protein, multi-pass
UniProt: P27732

Modified sites with a known effect (6):
- S81 phosphorylation: PPPVGSLsQRKRQQY | function: activity, inhibited | PMID 16973824
- S1534 phosphorylation: DEFKRIWsEYDPEAK | domain GPHH | function: activity, induced | note: required for IGF-1 induced channel potentiation | PMID 16763033
- S1743 phosphorylation: VNSDRREsLQQTNTT | domain CAC1F_C | function: activity, induced | PMID 19074150
- S1816 phosphorylation: AAHGKRPsIGDLEHV | domain CAC1F_C | function: activity, induced | PMID 19074150
- S1947 phosphorylation: IGYDSRRsPRRRLLP | domain CAC1F_C | function: activity, inhibited | note: Regulates Cav1.3 activity | PMID 31983427
- S1964 phosphorylation: PPSHRRSsFNFECLR | domain CAC1F_C | function: activity, induced | note: enhancement of the current | PMID 18690020
